Lactate dialogue triggered by exercise represents a mechanistic pathway from muscle contraction to brain adaptation
The lactate shuttle in ageing: a metabolic bridge between muscle fatigue and brain resilience. Yu Zhang, et al. Front Physiol. 2026 May 29;17(NA). PMC13259951, F1

The lactate dialogue triggered by exercise represents a mechanistic pathway from muscle contraction to brain adaptation. This figure summarizes the proposed sequence by which exercise-induced lactate links skeletal muscle activity to brain adaptation. During high-intensity exercise, glycolytic flux increases in working muscle, leading to lactate production and transient release into the circulation through monocarboxylate transporters (MCTs). Circulating lactate then crosses the blood-brain barrier, mainly via MCT1, and enters the brain. Within neural tissue, lactate may serve both as an oxidative substrate for active cells and as a signaling molecule acting through GPR81/HCAR1-related pathways. Together, these processes provide a mechanistic framework through which acute exercise-related metabolic signals may influence neuroplasticity and brain function. BBB, blood-brain barrier; BDNF, brain-derived neurotrophic factor; GPR81, G protein-coupled receptor 81; HCAR1, hydroxycarboxylic acid receptor 1; LDHA, lactate dehydrogenase A; MCT, monocarboxylate transporter

Automatic matches of the figure's words to Homo sapiens gene names (unchecked): ATP8A2, LDHA, SLC16A4, SLC16A3, CMA1, SLC16A1, MCAT, MCTS1, HCAR1, GNAO1, GNAI1, GNAI2, GNAI3, GNAT1, GNAT2, GNAT3, GNAZ, EPHB2, MAPK1, MAPK3, BDNF, CAMP
